Pathway figure: BABA-influenced changes within the mevalonate pathway
Paper: Proteomics and transcriptomics of the BABA-induced resistance response in potato using a novel functional annotation approach. Therese Bengtsson, et al. BMC Genomics. 2014;15:315-315. PMC4234511, F4

Caption: BABA-influenced changes within the mevalonate pathway. The effect of 10 mM BABA on transcripts encoding genes within the mevalonate pathway in leaves of potato. BABA caused a down-regulation of several transcripts involved with sterol biosynthesis, whereas transcripts involved with sesquiterpene phytoalexin biosynthesis were up-regulated. Transcripts with significantly changed expression (adj. p-value <0.05) are denoted in red (up-regulation) and green (down-regulation).
